Data on one enzyme class from the literature (BRENDA) (part 5 of 15)
Reaction: breaks a beta-(1->4) bond in the backbone of a xyloglucan and transfers the xyloglucanyl segment on to O-4 of the non-reducing terminal glucose residue of an acceptor, which can be a xyloglucan or an oligosaccharide of xyloglucan

Substrates and products (continued):
- donor xyloglucan + Xylalpha(1-6)Glcbeta(1-4)(Galbeta(1-2)-Xylalpha(1-6))Glcbeta(1-4)(Galbeta(1-2)Xylalpha(1-6))Glcbeta(1-4)Glc-ol -> ? (1.7-3.6fold preference of XLLG-ol over XXXG-ol, mung bean isoenzymes have higher affinities for XLLG-ol than cauliflower isoenzymes); Vigna radiata var. radiata, Brassica oleracea [Steele 2000]
- donor xyloglucan + Xylalpha(1-6)Glcbeta(1-4)(Galbeta(1-2)-Xylalpha(1-6))Glcbeta(1-4)(Galbeta(1-2)Xylalpha(1-6))Glcbeta(1-4)Glc-ol -> ? (Gal2Xyl3Glc3glucitol prepared from tamarind flour/seed xyloglucan); Vigna radiata var. radiata, Brassica oleracea, Pisum sativum, Tropaeolum majus [Steele 2000, Sulova 2001, Steele 1999]
- donor xyloglucan + Xylalpha(1-6)Glcbeta(1-4)(Galbeta(1-2)-Xylalpha(1-6))Glcbeta(1-4)(Galbeta(1-2)Xylalpha(1-6))Glcbeta(1-4)Glc-ol -> ? (TCH4 protein, better substrate than XXFG-ol, lower affinity than for polymer xyloglucan); Arabidopsis thaliana [Purugganan 1997]
- donor xyloglucan + Xylalpha(1-6)Glcbeta(1-4)(Galbeta(1-2)-Xylalpha(1-6))Glcbeta(1-4)(Galbeta(1-2)Xylalpha(1-6))Glcbeta(1-4)Glc-ol -> ? (TCH4, Meri-5, EXGT and XTR9 show a marked preference for XLLG-ol over XXFG-ol or XXXG-ol as acceptor oligosaccharide); Arabidopsis thaliana [Campbell 1999]
- donor xyloglucan + Xylalpha(1-6)Glcbeta(1-4)(Galbeta(1-2)-Xylalpha(1-6))Glcbeta(1-4)(Galbeta(1-2)Xylalpha(1-6))Glcbeta(1-4)Glc-ol -> ? (XLLG-ol); Arabidopsis thaliana, Vigna radiata var. radiata, Brassica oleracea, Pisum sativum, Tropaeolum majus, Lens culinaris [Purugganan 1997, Steele 2000, Sulova 2001, Steele 1999, Steele 2001, Campbell 1999, Rose 2002]
- donor xyloglucan + Xylalpha(1-6)Glcbeta(1-4)(Galbeta(1-2)-Xylalpha(1-6))Glcbeta(1-4)(Galbeta(1-2)Xylalpha(1-6))Glcbeta(1-4)Glc-ol -> ? (comparison of the size distributions of the different isoenzymes transglycosylation products); Vigna radiata var. radiata, Arabidopsis thaliana, Lens culinaris, Brassica oleracea, Tropaeolum majus [Steele 2001]
- donor xyloglucan + Xylalpha(1-6)Glcbeta(1-4)(Galbeta(1-2)-Xylalpha(1-6))Glcbeta(1-4)(Galbeta(1-2)Xylalpha(1-6))Glcbeta(1-4)Glc-ol -> ? (donor: tamarind or pea xyloglucan polymer); Arabidopsis thaliana [Campbell 1999]
- donor xyloglucan + Xylalpha(1-6)Glcbeta(1-4)(Galbeta(1-2)-Xylalpha(1-6))Glcbeta(1-4)(Galbeta(1-2)Xylalpha(1-6))Glcbeta(1-4)Glc-ol -> ? (donor: tamarind xyloglucan); Vigna radiata var. radiata, Brassica oleracea, Arabidopsis thaliana, Lens culinaris, Tropaeolum majus [Steele 2000, Steele 1999, Steele 2001]
- donor xyloglucan + Xylalpha(1-6)Glcbeta(1-4)(Galbeta(1-2)-Xylalpha(1-6))Glcbeta(1-4)(Galbeta(1-2)Xylalpha(1-6))Glcbeta(1-4)Glc-ol -> ? (isoenzyme C45a dissociates from the reaction products after each polysaccharide-to-oligosaccharide transglycosylation event); Brassica oleracea [Steele 2001]
- donor xyloglucan + Xylalpha(1-6)Glcbeta(1-4)(Galbeta(1-2)-Xylalpha(1-6))Glcbeta(1-4)(Galbeta(1-2)Xylalpha(1-6))Glcbeta(1-4)Glc-ol -> ? (reaction results in a hybrid product and a leaving group); Arabidopsis thaliana [Rose 2002]
- donor xyloglucan + Xylalpha(1-6)Glcbeta(1-4)(Galbeta(1-2)Xylalpha(1-6))Glcbeta(1-4)(Galbeta(1-2)Xylalpha(1-6))Glcbeta(1-4)Glc -> ?; Pisum sativum [Sulova 1995]
- donor xyloglucan + Xylalpha(1-6)Glcbeta(1-4)(Galbeta(1-2)Xylalpha(1-6))Glcbeta(1-4)(Galbeta(1-2)Xylalpha(1-6))Glcbeta(1-4)Glc -> ? (Glc4Xyl3Gal2); Tropaeolum majus [Sulova 1995]
- donor xyloglucan + Xylalpha(1-6)Glcbeta(1-4)(Galbeta(1-2)Xylalpha(1-6))Glcbeta(1-4)(Galbeta(1-2)Xylalpha(1-6))Glcbeta(1-4)Glc -> ? (XG9n, better substrate than Glc4Xyl3GalFuc); Pisum sativum [Fry 1992]
- donor xyloglucan + Xylalpha(1-6)Glcbeta(1-4)(Galbeta(1-2)Xylalpha(1-6))Glcbeta(1-4)(Galbeta(1-2)Xylalpha(1-6))Glcbeta(1-4)Glc -> ? (XLLG); Arabidopsis sp., Tropaeolum majus, Pisum sativum [Fry 1997, Rose 1996, Fanutti 1996, Rose 2002]
- donor xyloglucan + Xylalpha(1-6)Glcbeta(1-4)(Galbeta(1-2)Xylalpha(1-6))Glcbeta(1-4)(Galbeta(1-2)Xylalpha(1-6))Glcbeta(1-4)Glc -> ? (XLLG from Tropaeolum majus seed, donor xyloglucan from tamarind cotyledons or pea stems, XET1 uses nonfucosylated tamarind seed amyloid xyloglucan or fucosylated pea stem xyloglucan as substrate with equal facility, NXG1 has a significantly higher activity against nonfucosylated tamarind xyloglucan); Tropaeolum majus [Rose 1996]
- donor xyloglucan + Xylalpha(1-6)Glcbeta(1-4)(Galbeta(1-2)Xylalpha(1-6))Glcbeta(1-4)(Galbeta(1-2)Xylalpha(1-6))Glcbeta(1-4)Glc -> ? (preference of XLLG over XXXG over XXFG over XXG); Pisum sativum [Rose 2002]
- donor xyloglucan + Xylalpha(1-6)Glcbeta(1-4)(Galbeta(1-2)Xylalpha(1-6))Glcbeta(1-4)(Xylalpha(1-6))Glcbeta(1-4)Glc -> ? (XLXG); Tropaeolum majus [Fanutti 1996]
- donor xyloglucan + Xylalpha(1-6)Glcbeta(1-4)(Xylalpha(1-6))Glcbeta(1-4)(Galbeta(1-2)Xylalpha(1-6))Glcbeta(1-4)Glc -> ? (XXLG); Tropaeolum majus [Fanutti 1996]
- donor xyloglucan + Xylalpha(1-6)Glcbeta(1-4)(Xylalpha(1-6))Glcbeta(1-4)(Xylalpha(1-6))Glcbeta(1-4)Glc -> ? (XG7, better substrate than Glc4Xyl3GalFuc); Pisum sativum [Fry 1992]
- donor xyloglucan + Xylalpha(1-6)Glcbeta(1-4)(Xylalpha(1-6))Glcbeta(1-4)(Xylalpha(1-6))Glcbeta(1-4)Glc -> ? (XXXG); Tropaeolum majus, Pisum sativum [Fanutti 1996, Rose 2002]
- donor xyloglucan + Xylalpha(1-6)Glcbeta(1-4)(Xylalpha(1-6))Glcbeta(1-4)(Xylalpha(1-6))Glcbeta(1-4)Glc -> ? (heptasaccharide XG7, Xyl3Glc4, is more effective than Xyl2Glc3); Phaseolus vulgaris, Pisum sativum [Lorences 1993]
- donor xyloglucan + Xylalpha(1-6)Glcbeta(1-4)(Xylalpha(1-6))Glcbeta(1-4)(Xylalpha(1-6))Glcbeta(1-4)Glc -> ? (preference of XLLG over XXXG over XXFG over XXG); Pisum sativum [Rose 2002]
- donor xyloglucan + Xylalpha(1-6)Glcbeta(1-4)(Xylalpha(1-6))Glcbeta(1-4)(Xylalpha(1-6))Glcbeta(1-4)Glc-ol -> ?; Pisum sativum [Lorences 1993]
- donor xyloglucan + Xylalpha(1-6)Glcbeta(1-4)(Xylalpha(1-6))Glcbeta(1-4)(Xylalpha(1-6))Glcbeta(1-4)Glc-ol -> ? (TCH4, Meri-5, EXGT and XTR9 show a marked preference for XLLG-ol over XXFG-ol or XXXG-ol as acceptor oligosaccharide, TCH4, Meri-5 and EXGT: more effective than XXFG-ol, XTR9: less effective than XXFG-ol, donor: tamarind or pea xyloglucan polymer); Arabidopsis thaliana [Campbell 1999]
- donor xyloglucan + Xylalpha(1-6)Glcbeta(1-4)(Xylalpha(1-6))Glcbeta(1-4)(Xylalpha(1-6))Glcbeta(1-4)Glc-ol -> ? (XG7-ol is approximately as effective as heptasaccharide XG7, efficient substrate, reducing group is not required for acceptor activity); Phaseolus vulgaris [Lorences 1993]
- donor xyloglucan + Xylalpha(1-6)Glcbeta(1-4)(Xylalpha(1-6))Glcbeta(1-4)(Xylalpha(1-6))Glcbeta(1-4)Glc-ol -> ? (XXXG-ol); Actinidia deliciosa, Pisum sativum, Populus alba, Vigna radiata var. radiata, Brassica oleracea, Nicotiana tabacum, Arabidopsis thaliana [Schröder 1998, Potter 1993, Takeda 1996, Steele 2000, Herbers 2001, Campbell 1999]
- donor xyloglucan + Xylalpha(1-6)Glcbeta(1-4)(Xylalpha(1-6))Glcbeta(1-4)(Xylalpha(1-6))Glcbeta(1-4)Glc-ol -> ? (isoenzymes have 9-19times greater activities than on XXG-ol, reduced activity with XLLG-ol); Vigna radiata var. radiata, Brassica oleracea [Steele 2000]
- donor xyloglucan + Xylalpha(1-6)Glcbeta(1-4)(Xylalpha(1-6))Glcbeta(1-4)(Xylalpha(1-6))Glcbeta(1-4)Glc-ol -> ? (pea xyloglucan as donor, specific for xyloglucan as donor); Populus alba [Takeda 1996]
- donor xyloglucan + Xylalpha(1-6)Glcbeta(1-4)(Xylalpha(1-6))Glcbeta(1-4)(Xylalpha(1-6))Glcbeta(1-4)Glc-ol -> ? (pine or tobacco xyloglucan as donor); Nicotiana tabacum [Herbers 2001]
- donor xyloglucan + Xylalpha(1-6)Glcbeta(1-4)(Xylalpha(1-6))Glcbeta(1-4)(Xylalpha(1-6))Glcbeta(1-4)Glc-ol -> ? (tamarind seed xyloglucan as donor); Pisum sativum, Vigna radiata var. radiata, Brassica oleracea [Potter 1993, Steele 2000]
- donor xyloglucan + Xylalpha(1-6)Glcbeta(1-4)(Xylalpha(1-6))Glcbeta(1-4)(Xylalpha(1-6))Glcbeta(1-4)Glc-ol -> ? (transfers a part of xyloglucan to the reduced xyloglucan heptasaccharide XXXG-ol, the acceptor acts by combining with the enzyme independently of the donor, the velocity of the reaction decreases gradually as the heptasaccharide unit is increased from two to four, the affinity for XXXG-ol is increased at a higher concentration of donor xyloglucan); Populus alba [Takeda 1996]
- donor xyloglucan + Xylalpha(1-6)Glcbeta(1-4)(Xylalpha(1-6))Glcbeta(1-4)(Xylalpha(1-6))Glcbeta(1-4)Glcbeta(1-4)(Xylalpha(1-6))Glcbeta(1-4)(Xylalpha(1-6))Glcbeta(1-4)(Xylalpha(1-6))Glcbeta(1-4)Glc-ol -> ? (XXXGXXXG-ol, dimer of XXXG-ol, most effective acceptor, pea xyloglucan as donor); Populus alba [Takeda 1996]
- donor xyloglucan + Xylalpha(1-6)Glcbeta(1-4)(Xylalpha(1-6))Glcbeta(1-4)(Xylalpha(1-6))Glcbeta(1-4)Glcbeta1-PA -> ? (pyridylamino XXXG); Vigna angularis [Rose 2002]
- donor xyloglucan + Xylalpha(1-6)Glcbeta(1-4)(Xylalpha(1-6))Glcbeta(1-4)(Xylalpha(1-6))Glcbeta(1-4)Glcbeta1-PA pyridylamino heptasaccharide is a good substrate; products: (not stated); Vigna angularis [Nishitani 1992]
- donor xyloglucan + xyloglucan -> ?; Hordeum vulgare [Vaaje-Kolstad 2010a]
- donor xyloglucan + xyloglucan acceptor reconnecting enzyme for xyloglucans, involved in the interweaving or reconstruction of cell wall matrix, which is responsible for chemical creepage that leads to morphological changes in the cell wall, responsible for cell wall loosening and integration of cell wall architecture; products: (not stated); Vigna angularis [Nishitani 1992]
- Gal(beta1-4)Glc(beta1-4)[Xyl(alpha1-6)]Glc(beta1-4)[Xyl(alpha1-6)]Glc(beta1-4)[Xyl(alpha1-6)]Glc(beta1-4)Glc + [Xyl(alpha1-6)]Glc(beta1-4)[Xyl(alpha1-6)]Glc(beta1-4)[Xyl(alpha1-6)]Glc(beta1-4)Glc-8-aminonaphthalene-1,3,6-trisulfonic acid -> [Xyl(alpha1-6)]Glc(beta1-4)[Xyl(alpha1-6)]Glc(beta1-4)[Xyl(alpha1-6)]Glc(beta1-4)Glc + Gal(beta1-4)Glc(beta1-4)[Xyl(alpha1-6)]Glc(beta1-4)[Xyl(alpha1-6)]Glc(beta1-4)[Xyl(alpha1-6)]Glc(beta1-4)Glc-8-aminonaphthalene-1,3,6-trisulfonic acid; Populus tremula x Populus tremuloides [Saura-Valls 2008, Piens 2008]
- Gal(beta1-4)Glc(beta1-4)[Xyl(alpha1-6)]Glc(beta1-4)[Xyl(alpha1-6)]Glc(beta1-4)[Xyl(alpha1-6)]Glc(beta1-4)Glc(beta1-4)[Xyl(alpha1-6)]Glc(beta1-4)[Xyl(alpha1-6)]Glc(beta1-4)[Xyl(alpha1-6)]Glc(beta1-4)Glc + [Xyl(alpha1-6)]Glc(beta1-4)[Xyl(alpha1-6)]Glc(beta1-4)[Xyl(alpha1-6)]Glc(beta1-4)Glc-8-aminonaphthalene-1,3,6-trisulfonic acid -> [Xyl(alpha1-6)]Glc(beta1-4)[Xyl(alpha1-6)]Glc(beta1-4)[Xyl(alpha1-6)]Glc(beta1-4)Glc + Gal(beta1-4)Glc(beta1-4)[Xyl(alpha1-6)]Glc(beta1-4)[Xyl(alpha1-6)]Glc(beta1-4)[Xyl(alpha1-6)]Glc(beta1-4)Glc(beta1-4)[Xyl(alpha1-6)]Glc(beta1-4)[Xyl(alpha1-6)]Glc(beta1-4)[Xyl(alpha1-6)]Glc(beta1-4)Glc-8-aminonaphthalene-1,3,6-trisulfonic acid; Populus tremula x Populus tremuloides [Saura-Valls 2008, Piens 2008]
- Gal(beta1-4)Glc(beta1-4)[Xyl(alpha1-6)]Glc(beta1-4)[Xyl(alpha1-6)]Glc(beta1-4)[Xyl(alpha1-6)]Glc(beta1-4)Glc(beta1-4)[Xyl(alpha1-6)]Glc(beta1-4)[Xyl(alpha1-6)]Glc(beta1-4)[Xyl(alpha1-6)]Glc(beta1-4)Glc + [Xyl(alpha1-6)]Glc(beta1-4)[Xyl(alpha1-6)]Glc(beta1-4)[Xyl(alpha1-6)]Glc(beta1-4)Glc-8-aminonaphthalene-1,3,6-trisulfonic acid -> [Xyl(alpha1-6)]Glc(beta1-4)[Xyl(alpha1-6)]Glc(beta1-4)[Xyl(alpha1-6)]Glc(beta1-4)Glc(beta1-4)[Xyl(alpha1-6)]Glc(beta1-4)[Xyl(alpha1-6)]Glc(beta1-4)[Xyl(alpha1-6)]Glc(beta1-4)Glc + Gal(beta1-4)Glc(beta1-4)[Xyl(alpha1-6)]Glc(beta1-4)[Xyl(alpha1-6)]Glc(beta1-4)[Xyl(alpha1-6)]Glc(beta1-4)Glc-8-aminonaphthalene-1,3,6-trisulfonic acid; Populus tremula x Populus tremuloides [Saura-Valls 2008]
- Gal(beta1-4)Glc(beta1-4)[Xyl(alpha1-6)]Glc(beta1-4)[Xyl(alpha1-6)]Glc(beta1-4)[Xyl(alpha1-6)]Glc(beta1-4)Glc(beta1-4)[Xyl(alpha1-6)]Glc(beta1-4)[Xyl(alpha1-6)]Glc(beta1-4)[Xyl(alpha1-6)]Glc(beta1-4)Glc + [Xyl(alpha1-6)]Glc(beta1-4)[Xyl(alpha1-6)]Glc(beta1-4)[Xyl(alpha1-6)]Glc(beta1-4)Glc-8-aminonaphthalene-1,3,6-trisulfonic acid -> [Xyl(alpha1-6)]Glc(beta1-4)[Xyl(alpha1-6)]Glc(beta1-4)[Xyl(alpha1-6)]Glc(beta1-4)Glc(beta1-4)[Xyl(alpha1-6)]Glc(beta1-4)[Xyl(alpha1-6)]Glc(beta1-4)[Xyl(alpha1-6)]Glc(beta1-4)Glc + Gal(beta1-4)Glc(beta1-4)[Xyl(alpha1-6)]Glc(beta1-4)[Xyl(alpha1-6)]Glc(beta1-4)[Xyl(alpha1-6)]Glc(beta1-4)Glc8-aminonaphthalene-1,3,6-trisulfonic acid; Populus tremula x Populus tremuloides [Piens 2008]
- Gal(beta1-4)Glc(beta1-4)[Xyl(alpha1-6)]Glc(beta1-4)[Xyl(alpha1-6)]Glc(beta1-4)[Xyl(alpha1-6)]Glc(beta1-4)Glc(beta1-4)[Xyl(alpha1-6)]Glc(beta1-4)[Xyl(alpha1-6)]Glc(beta1-4)[Xyl(alpha1-6)]Glc(beta1-4)Glc + [Xyl(alpha1-6)]Glc(beta1-4)[Xyl(alpha1-6)]Glc(beta1-4)[Xyl(alpha1-6)]Glc(beta1-4)Glc-8-aminonaphthalene-1,3,6-trisulfonic acid -> Gal(beta1-4)Glc(beta1-4)[Xyl(alpha1-6)]Glc(beta1-4)[Xyl(alpha1-6)]Glc(beta1-4)[Xyl(alpha1-6)]Glc(beta1-4)Glc + [Xyl(alpha1-6)]Glc(beta1-4)[Xyl(alpha1-6)]Glc(beta1-4)[Xyl(alpha1-6)]Glc(beta1-4)Glc(beta1-4)[Xyl(alpha1-6)]Glc(beta1-4)[Xyl(alpha1-6)]Glc(beta1-4)[Xyl(alpha1-6)]Glc(beta1-4)Glc(beta1-4)[Xyl(alpha1-6)]Glc(beta1-4)[Xyl(alpha1-6)]Glc(beta1-4)[Xyl(alpha1-6)]Glc(beta1-4)Glc-8-aminonaphthalene-1,3,6-trisulfonic acid; Populus tremula x Populus tremuloides [Saura-Valls 2008]
- Gal(beta1-4)Glc(beta1-4)[Xyl(alpha1-6)]Glc(beta1-4)[Xyl(alpha1-6)]Glc(beta1-4)[Xyl(alpha1-6)]Glc(beta1-4)Glc(beta1-4)Glc(beta1-4)Glc + [Xyl(alpha1-6)]Glc(beta1-4)[Xyl(alpha1-6)]Glc(beta1-4)[Xyl(alpha1-6)]Glc(beta1-4)Glc-8-aminonaphthalene-1,3,6-trisulfonic acid -> [Xyl(alpha1-6)]Glc(beta1-4)[Xyl(alpha1-6)]Glc(beta1-4)[Xyl(alpha1-6)]Glc(beta1-4)Glc(beta1-4)Glc(beta1-4)Glc + Gal(beta1-4)Glc(beta1-4)[Xyl(alpha1-6)]Glc(beta1-4)[Xyl(alpha1-6)]Glc(beta1-4)[Xyl(alpha1-6)]Glc(beta1-4)Glc-8-aminonaphthalene-1,3,6-trisulfonic acid; Populus tremula x Populus tremuloides [Saura-Valls 2008, Piens 2008]
- Gal(beta1-4)Glc(beta1-4)[Xyl(alpha1-6)]Glc(beta1-4)[Xyl(alpha1-6)]Glc(beta1-4)[Xyl(alpha1-6)]Glc(beta1-4)Glc(beta1-4)Glc(beta1-4)Glc + [Xyl(alpha1-6)]Glc(beta1-4)[Xyl(alpha1-6)]Glc(beta1-4)[Xyl(alpha1-6)]Glc(beta1-4)Glc-8-aminonaphthalene-1,3,6-trisulfonic acid -> Glc(beta1-4)Glc + Gal(beta1-4)Glc(beta1-4)[Xyl(alpha1-6)]Glc(beta1-4)[Xyl(alpha1-6)]Glc(beta1-4)[Xyl(alpha1-6)]Glc(beta1-4)Glc(beta1-4)[Xyl(alpha1-6)]Glc(beta1-4)[Xyl(alpha1-6)]Glc(beta1-4)[Xyl(alpha1-6)]Glc(beta1-4)Glc-8-aminonaphthalene-1,3,6-trisulfonic acid; Populus tremula x Populus tremuloides [Piens 2008]
- Glc(beta1-4)[Xyl(alpha1-6)]Glc(beta1-4)[Xyl(alpha1-6)]Glc(beta1-4)[Xyl(alpha1-6)]Glc(beta1-4)Glc + [Xyl(alpha1-6)]Glc(beta1-4)[Xyl(alpha1-6)]Glc(beta1-4)[Xyl(alpha1-6)]Glc(beta1-4)Glc-8-aminonaphthalene-1,3,6-trisulfonic acid -> [Xyl(alpha1-6)]Glc(beta1-4)[Xyl(alpha1-6)]Glc(beta1-4)[Xyl(alpha1-6)]Glc(beta1-4)Glc + Glc(beta1-4)[Xyl(alpha1-6)]Glc(beta1-4)[Xyl(alpha1-6)]Glc(beta1-4)[Xyl(alpha1-6)]Glc(beta1-4)Glc-8-aminonaphthalene-1,3,6-trisulfonic acid; Populus tremula x Populus tremuloides [Saura-Valls 2008]
- Glc(beta1-4)[Xyl(alpha1-6)]Glc(beta1-4)[Xyl(alpha1-6)]Glc(beta1-4)Glc(beta1-4)[Xyl(alpha1-6)]Glc(beta1-4)[Xyl(alpha1-6)]Glc(beta1-4)[Xyl(alpha1-6)]Glc(beta1-4)Glc + [Xyl(alpha1-6)]Glc(beta1-4)[Xyl(alpha1-6)]Glc(beta1-4)[Xyl(alpha1-6)]Glc(beta1-4)Glc-8-aminonaphthalene-1,3,6-trisulfonic acid -> [Xyl(alpha1-6)]Glc(beta1-4)[Xyl(alpha1-6)]Glc(beta1-4)[Xyl(alpha1-6)]Glc(beta1-4)Glc + Glc(beta1-4)[Xyl(alpha1-6)]Glc(beta1-4)[Xyl(alpha1-6)]Glc(beta1-4)Glc(beta1-4)[Xyl(alpha1-6)]Glc(beta1-4)[Xyl(alpha1-6)]Glc(beta1-4)[Xyl(alpha1-6)]Glc(beta1-4)Glc-8-aminonaphthalene-1,3,6-trisulfonic acid; Populus tremula x Populus tremuloides [Saura-Valls 2008]
- Glc(beta1-4)[Xyl(alpha1-6)]Glc(beta1-4)[Xyl(alpha1-6)]Glc(beta1-4)Glc(beta1-4)[Xyl(alpha1-6)]Glc(beta1-4)[Xyl(alpha1-6)]Glc(beta1-4)[Xyl(alpha1-6)]Glc(beta1-4)Glc + [Xyl(alpha1-6)]Glc(beta1-4)[Xyl(alpha1-6)]Glc(beta1-4)[Xyl(alpha1-6)]Glc(beta1-4)Glc-8-aminonaphthalene-1,3,6-trisulfonic acid -> [Xyl(alpha1-6)]Glc(beta1-4)[Xyl(alpha1-6)]Glc(beta1-4)Glc(beta1-4)[Xyl(alpha1-6)]Glc(beta1-4)[Xyl(alpha1-6)]Glc(beta1-4)[Xyl(alpha1-6)]Glc(beta1-4)Glc + Glc(beta1-4)[Xyl(alpha1-6)]Glc(beta1-4)[Xyl(alpha1-6)]Glc(beta1-4)[Xyl(alpha1-6)]Glc(beta1-4)Glc-8-aminonaphthalene-1,3,6-trisulfonic acid; Populus tremula x Populus tremuloides [Saura-Valls 2008]
- Glc(beta1-4)[Xyl(alpha1-6)]Glc(beta1-4)[Xyl(alpha1-6)]Glc(beta1-4)Glc(beta1-4)[Xyl(alpha1-6)]Glc(beta1-4)[Xyl(alpha1-6)]Glc(beta1-4)[Xyl(alpha1-6)]Glc(beta1-4)Glc + [Xyl(alpha1-6)]Glc(beta1-4)[Xyl(alpha1-6)]Glc(beta1-4)[Xyl(alpha1-6)]Glc(beta1-4)Glc-8-aminonaphthalene-1,3,6-trisulfonic acid -> Glc(beta1-4)[Xyl(alpha1-6)]Glc(beta1-4)[Xyl(alpha1-6)]Glc(beta1-4)[Xyl(alpha1-6)]Glc(beta1-4)Glc + [Xyl(alpha1-6)]Glc(beta1-4)[Xyl(alpha1-6)]Glc(beta1-4)Glc(beta1-4)[Xyl(alpha1-6)]Glc(beta1-4)[Xyl(alpha1-6)]Glc(beta1-4)[Xyl(alpha1-6)]Glc(beta1-4)Glc-8-aminonaphthalene-1,3,6-trisulfonic acid; Populus tremula x Populus tremuloides [Saura-Valls 2008]
- Glc(beta1-4)Glc(beta1-4)[Xyl(alpha1-6)]Glc(beta1-4)[Xyl(alpha1-6)]Glc(beta1-4)[Xyl(alpha1-6)]Glc(beta1-4)Glc + [Xyl(alpha1-6)]Glc(beta1-4)[Xyl(alpha1-6)]Glc(beta1-4)[Xyl(alpha1-6)]Glc(beta1-4)Glc-8-aminonaphthalene-1,3,6-trisulfonic acid -> [Xyl(alpha1-6)]Glc(beta1-4)[Xyl(alpha1-6)]Glc(beta1-4)[Xyl(alpha1-6)]Glc(beta1-4)Glc + Glc(beta1-4)Glc(beta1-4)[Xyl(alpha1-6)]Glc(beta1-4)[Xyl(alpha1-6)]Glc(beta1-4)[Xyl(alpha1-6)]Glc(beta1-4)Glc-8-aminonaphthalene-1,3,6-trisulfonic acid; Populus tremula x Populus tremuloides [Saura-Valls 2008]
- Glc(beta1-4)Glc(beta1-4)Glc(beta1-4)[Xyl(alpha1-6)]Glc(beta1-4)[Xyl(alpha1-6)]Glc(beta1-4)[Xyl(alpha1-6)]Glc(beta1-4)Glc + [Xyl(alpha1-6)]Glc(beta1-4)[Xyl(alpha1-6)]Glc(beta1-4)[Xyl(alpha1-6)]Glc(beta1-4)Glc-8-aminonaphthalene-1,3,6-trisulfonic acid -> [Xyl(alpha1-6)]Glc(beta1-4)[Xyl(alpha1-6)]Glc(beta1-4)[Xyl(alpha1-6)]Glc(beta1-4)Glc + Glc(beta1-4)Glc(beta1-4)Glc(beta1-4)[Xyl(alpha1-6)]Glc(beta1-4)[Xyl(alpha1-6)]Glc(beta1-4)[Xyl(alpha1-6)]Glc(beta1-4)Glc-8-aminonaphthalene-1,3,6-trisulfonic acid; Populus tremula x Populus tremuloides [Saura-Valls 2008]
- Glc(beta1-4)Glc(beta1-4)Glc(beta1-4)[Xyl(alpha1-6)]Glc(beta1-4)[Xyl(alpha1-6)]Glc(beta1-4)[Xyl(alpha1-6)]Glc(beta1-4)Glc + [Xyl(alpha1-6)]Glc(beta1-4)[Xyl(alpha1-6)]Glc(beta1-4)[Xyl(alpha1-6)]Glc(beta1-4)Glc-8-aminonaphthalene-1,3,6-trisulfonic acid -> Glc(beta1-4)[Xyl(alpha1-6)]Glc(beta1-4)[Xyl(alpha1-6)]Glc(beta1-4)[Xyl(alpha1-6)]Glc(beta1-4)Glc + Glc(beta1-4)Glc(beta1-4)[Xyl(alpha1-6)]Glc(beta1-4)[Xyl(alpha1-6)]Glc(beta1-4)[Xyl(alpha1-6)]Glc(beta1-4)Glc-8-aminonaphthalene-1,3,6-trisulfonic acid; Populus tremula x Populus tremuloides [Saura-Valls 2008]
- Glc(beta1-4)Glc(beta1-4)Glc(beta1-4)[Xyl(alpha1-6)]Glc(beta1-4)[Xyl(alpha1-6)]Glc(beta1-4)[Xyl(alpha1-6)]Glc(beta1-4)Glc + [Xyl(alpha1-6)]Glc(beta1-4)[Xyl(alpha1-6)]Glc(beta1-4)[Xyl(alpha1-6)]Glc(beta1-4)Glc-8-aminonaphthalene-1,3,6-trisulfonic acid -> Glc(beta1-4)Glc(beta1-4)[Xyl(alpha1-6)]Glc(beta1-4)[Xyl(alpha1-6)]Glc(beta1-4)[Xyl(alpha1-6)]Glc(beta1-4)Glc + Glc(beta1-4)[Xyl(alpha1-6)]Glc(beta1-4)[Xyl(alpha1-6)]Glc(beta1-4)[Xyl(alpha1-6)]Glc(beta1-4)Glc-8-aminonaphthalene-1,3,6-trisulfonic acid; Populus tremula x Populus tremuloides [Saura-Valls 2008]
- Glc(beta1-4)Glc(beta1-4)Glc(beta1-4)Glc(beta1-4)[Xyl(alpha1-6)]Glc(beta1-4)[Xyl(alpha1-6)]Glc(beta1-4)[Xyl(alpha1-6)]Glc(beta1-4)Glc + [Xyl(alpha1-6)]Glc(beta1-4)[Xyl(alpha1-6)]Glc(beta1-4)[Xyl(alpha1-6)]Glc(beta1-4)Glc-8-aminonaphthalene-1,3,6-trisulfonic acid -> [Xyl(alpha1-6)]Glc(beta1-4)[Xyl(alpha1-6)]Glc(beta1-4)[Xyl(alpha1-6)]Glc(beta1-4)Glc + Glc(beta1-4)Glc(beta1-4)Glc(beta1-4)Glc(beta1-4)[Xyl(alpha1-6)]Glc(beta1-4)[Xyl(alpha1-6)]Glc(beta1-4)[Xyl(alpha1-6)]Glc(beta1-4)Glc-8-aminonaphthalene-1,3,6-trisulfonic acid; Populus tremula x Populus tremuloides [Saura-Valls 2008]
- Glc(beta1-4)Glc(beta1-4)Glc(beta1-4)Glc(beta1-4)[Xyl(alpha1-6)]Glc(beta1-4)[Xyl(alpha1-6)]Glc(beta1-4)[Xyl(alpha1-6)]Glc(beta1-4)Glc + [Xyl(alpha1-6)]Glc(beta1-4)[Xyl(alpha1-6)]Glc(beta1-4)[Xyl(alpha1-6)]Glc(beta1-4)Glc-8-aminonaphthalene-1,3,6-trisulfonic acid -> Glc(beta1-4)[Xyl(alpha1-6)]Glc(beta1-4)[Xyl(alpha1-6)]Glc(beta1-4)[Xyl(alpha1-6)]Glc(beta1-4)Glc + Glc(beta1-4)Glc(beta1-4)Glc(beta1-4)[Xyl(alpha1-6)]Glc(beta1-4)[Xyl(alpha1-6)]Glc(beta1-4)[Xyl(alpha1-6)]Glc(beta1-4)Glc-8-aminonaphthalene-1,3,6-trisulfonic acid; Populus tremula x Populus tremuloides [Saura-Valls 2008]
- Glc(beta1-4)Glc(beta1-4)Glc(beta1-4)Glc(beta1-4)[Xyl(alpha1-6)]Glc(beta1-4)[Xyl(alpha1-6)]Glc(beta1-4)[Xyl(alpha1-6)]Glc(beta1-4)Glc + [Xyl(alpha1-6)]Glc(beta1-4)[Xyl(alpha1-6)]Glc(beta1-4)[Xyl(alpha1-6)]Glc(beta1-4)Glc-8-aminonaphthalene-1,3,6-trisulfonic acid -> Glc(beta1-4)Glc(beta1-4)[Xyl(alpha1-6)]Glc(beta1-4)[Xyl(alpha1-6)]Glc(beta1-4)[Xyl(alpha1-6)]Glc(beta1-4)Glc + Glc(beta1-4)Glc(beta1-4)[Xyl(alpha1-6)]Glc(beta1-4)[Xyl(alpha1-6)]Glc(beta1-4)[Xyl(alpha1-6)]Glc(beta1-4)Glc-8-aminonaphthalene-1,3,6-trisulfonic acid; Populus tremula x Populus tremuloides [Saura-Valls 2008]
- Glc(beta1-4)Glc(beta1-4)Glc(beta1-4)Glc(beta1-4)[Xyl(alpha1-6)]Glc(beta1-4)[Xyl(alpha1-6)]Glc(beta1-4)[Xyl(alpha1-6)]Glc(beta1-4)Glc + [Xyl(alpha1-6)]Glc(beta1-4)[Xyl(alpha1-6)]Glc(beta1-4)[Xyl(alpha1-6)]Glc(beta1-4)Glc-8-aminonaphthalene-1,3,6-trisulfonic acid -> Glc(beta1-4)Glc(beta1-4)Glc(beta1-4)[Xyl(alpha1-6)]Glc(beta1-4)[Xyl(alpha1-6)]Glc(beta1-4)[Xyl(alpha1-6)]Glc(beta1-4)Glc + Glc(beta1-4)[Xyl(alpha1-6)]Glc(beta1-4)[Xyl(alpha1-6)]Glc(beta1-4)[Xyl(alpha1-6)]Glc(beta1-4)Glc-8-aminonaphthalene-1,3,6-trisulfonic acid; Populus tremula x Populus tremuloides [Saura-Valls 2008]
- Glc8-based xyloglucan oligosaccharide + ? -> ?; Hordeum vulgare [Hrmova 2009]
- hydroxyethyl cellulose + reduced xyloglucan-derived heptasaccharide -> ? (3.4% activity compared to tamarind xyloglycan); Hordeum vulgare [Hrmova 2009]
- kiwifruit xyloglucan + XXXG-ol -> ?; Malus domestica, Actinidia eriantha, Actinidia setosa, Actinidia deliciosa, Actinidia hemsleyana, Actinidia chinensis [Atkinson 2009]
- no glycosidase or glycanase activity, no donors: xyloglucans smaller than 10 kDa, carboxymethylcellulose, Avena glucan, maize xylan, Rhodymenia xylan, no acceptors: pyridylamino cellohexaose, pyridylamino laminarihexaose; products: (not stated); Vigna angularis [Nishitani 1992]
- pea xyloglucan + reduced xyloglucan-derived heptasaccharide -> ?; Hordeum vulgare [Hrmova 2009]
- pea xyloglucan -> ?; Arabidopsis thaliana [Purugganan 1997]
- rhodamin-conjugated Glc3-Xyl3-Gal2-glucitol + xyloglucan -> ? (acceptor substrate: rhodamin-conjugated reduced xyloglucan-derived nonasaccharide, donor substrate: tamarind-seed xyloglucan, fluorescence assay); Tropaeolum majus [Sulova 2003b]
- tamarind xyloglucan + alpha-D-Xyl-(1->6)-[alpha-D-Xyl-(1->6)-[alpha-D-Xyl-(1->6)-beta-D-Glc-(1->4)]-beta-D-Glc-(1->4)]-beta-D-Glc-(1->4)-D-Glc -> ? (i.e. XGO, the enzyme activity is assayed by the colorimetric method, overview); Pinus radiata [Morales-Quintana 2019]
- tamarind xyloglucan + reduced xyloglucan-derived heptasaccharide -> ? (100% activity); Hordeum vulgare [Hrmova 2009]
- tamarind xyloglucan + XLLG-9-aminopyrene-1,4,6-trisulfonate -> ? (XET activity assay); Arabidopsis thaliana [Liu 2007]
- tamarind xyloglucan + XLLGol -> ? (XET activity); Fragaria vesca [Witasari 2019]
- tamarind xyloglucan + XXFGol -> ? (XET activity); Fragaria vesca [Witasari 2019]
- tamarind xyloglucan + XXGol -> ? (XET activity); Fragaria vesca [Witasari 2019]
- tamarind xyloglucan + XXLGol -> ? (XET activity); Fragaria vesca [Witasari 2019]
- tamarind xyloglucan + XXXG -> ? (the enzyme performs transglucosylation); Arabidopsis thaliana [Shi 2015b]
- tamarind xyloglucan + XXXG-ol -> ?; Malus domestica, Actinidia eriantha, Actinidia setosa, Actinidia deliciosa, Actinidia hemsleyana, Actinidia chinensis [Atkinson 2009]
- tamarind xyloglucan + XXXGol -> ? (XET activity); Fragaria vesca [Witasari 2019]
- tamarind xyloglucan + XXXGol -> ? (the enzyme performs transglucosylation); Arabidopsis thaliana [Shi 2015b]
- tamarind xyloglucan -> ?; Arabidopsis thaliana [Purugganan 1997]
- tamarind xyloglucan -> ? (3% tamarind xyloglucan); Diospyros kaki [Han 2015b]
- the overall xyloglucan-degrading activity in the presence and absence of XG subunit oligosaccharides, donor substrate is tamarind xyloglucan; products: (not stated); Pinus radiata [Valenzuela 2014]
- XXXG-ol + xyloglucan -> ?; Arabidopsis thaliana [Shi 2015a]
- XXXGol + xyloglucan -> ?; Arabidopsis thaliana [Shi 2015a]
- Xylalpha(1,6)Glcbeta(1,4)Xylalpha(1,6)Glcbeta(1,4)Xylalpha(1,6)Glcbeta(1,4)Glcbeta(1,4)Xylalpha(1,6)Glcbeta(1,4)Xylalpha(1,6)Glcbeta(1,4)Xylalpha(1,6)Glcbeta(1,4)Glcbeta(1,4) + Xylalpha(1,6)Glcbeta(1,4)Xylalpha(1,6)Glcbeta(1,4)Xylalpha(1,6)Glcbeta(1,4)Glcbeta(1,4) 8-aminonaphthalene-1,3,6-trisulfonic acid -> Xylalpha(1,6)Glcbeta(1,4)Xylalpha(1,6)Glcbeta(1,4)Xylalpha(1,6)Glcbeta(1,4)Glcbeta(1,4)Xylalpha(1,6)Glcbeta(1,4)Xylalpha(1,6)Glcbeta(1,4)Xylalpha(1,6)Glcbeta(1,4)Glcbeta(1,4) 8-aminonaphthalene-1,3,6-trisulfonic acid + Xylalpha(1,6)Glcbeta(1,4)Xylalpha(1,6)Glcbeta(1,4)Xylalpha(1,6)Glcbeta(1,4)Glcbeta(1,4); Populus tremula x Populus tremuloides [Saura-Valls 2006]
- Xylalpha(1-6)Glcbeta(1-4)(Xylalpha(1-6))Glcbeta(1-4)(Xylalpha(1-6))Glcbeta(1-4)Glcbeta(1-4)(Xylalpha(1-6))Glcbeta(1-4)(Xylalpha(1-6))Glcbeta(1-4)(Xylalpha(1-6))Glcbeta(1-4)Glc + Xylalpha(1-6)Glcbeta(1-4)(Xylalpha(1-6))Glcbeta(1-4)(Xylalpha(1-6))Glcbeta(1-4)Glcbeta(1-4)(Xylalpha(1-6))Glcbeta(1-4)(Xylalpha(1-6))Glcbeta(1-4)(Xylalpha(1-6))Glcbeta(1-4)Glc -> Xylalpha(1-6)Glcbeta(1-4)(Xylalpha(1-6))Glcbeta(1-4)(Xylalpha(1-6))Glcbeta(1-4)Glcbeta(1-4)(Xylalpha(1-6))Glcbeta(1-4)(Xylalpha(1-6))Glcbeta(1-4)(Xylalpha(1-6))Glcbeta(1-4)Glcbeta(1-4)(Xylalpha(1-6))Glcbeta(1-4)(Xylalpha(1-6))Glcbeta(1-4)(Xylalpha(1-6))Glcbeta(1-4)Glc + Xylalpha(1-6)Glcbeta(1-4)(Xylalpha(1-6))Glcbeta(1-4)(Xylalpha(1-6))Glcbeta(1-4)Glc (acceptor and donor: Glc8-based XXXGXXXG; product: products: XXXGXXXGXXXG + XXXG); Tropaeolum majus [Rose 2002]
- xyloglucan + 4-mercaptobutanoyl-Xylalpha(1,6)Glc-Galalpha(1,2)Xylalpha(1,6)Glc-Galalpha(1,2)Xylalpha(1,6)Glc-Glc -> ? (4-mercaptobutanoyl-Xylalpha(1,6)Glc-Galalpha(1,2)Xylalpha(1,6)Glc-Galalpha(1,2)Xylalpha(1,6)Glc-Glc is a worse acceptor than Xylalpha(1,6)Glc-Galalpha(1,2)Xylalpha(1,6)Glc-Galalpha(1,2)Xylalpha(1,6)Glc-Glc); Populus tremula x Populus tremuloides [Gustavsson 2005]
- xyloglucan + barley (1,3 1,4)-beta-D-glucan -> ? (the rate of covalent bond formation with barley (1,3 1,4)-beta-D-glucan is significant but slower compared with that on tamarind xyloglucan); Hordeum vulgare [Hrmova 2007]
- xyloglucan + heptaitol -> ?; Hordeum vulgare [Hrmova 2007]
- xyloglucan + hydroxyethylcellulose -> ? (the rate of covalent bond formation with hyrdoxyethylcellulose is comparable with that on tamarind xyloglucan); Hordeum vulgare [Hrmova 2007]
- xyloglucan + monostearyl-Xylalpha(1,6)Glc-Galalpha(1,2)Xylalpha(1,6)Glc-Galalpha(1,2)Xylalpha(1,6)Glc-Glc -> ? (monostearyl-Xylalpha(1,6)Glc-Galalpha(1,2)Xylalpha(1,6)Glc-Galalpha(1,2)Xylalpha(1,6)Glc-Glc is a worse acceptor than Xylalpha(1,6)Glc-Galalpha(1,2)Xylalpha(1,6)Glc-Galalpha(1,2)Xylalpha(1,6)Glc-Glc); Populus tremula x Populus tremuloides [Gustavsson 2005]
- xyloglucan + nonasaccharide XLLG-ol -> ?; Populus tremula x Populus tremuloides [Kallas 2005]
- xyloglucan + sulfuric acid-swollen cellulose -> ?; Hordeum vulgare [Hrmova 2007]
- xyloglucan + tamarind xyloglucan -> ?; Hordeum vulgare [Hrmova 2007]
- xyloglucan + Xylalpha(1,6)Glc-Galalpha(1,2)Xylalpha(1,6)Glc-Galalpha(1,2)Xylalpha(1,6)Glc-Glc -> ?; Populus tremula x Populus tremuloides, Hordeum vulgare [Gustavsson 2005, Hrmova 2007]
- xyloglucan + Xylalpha(1,6)Glc-Xylalpha(1,6)Glc-Galalpha(1,2)Xylalpha(1,6)Glc-Glc -> ?; Hordeum vulgare [Hrmova 2007]
- xyloglucan + xyloglucan oligosaccharide -> ? (the recombinant FcXTH2 protein displays mainly XEH activity and basal XET activity. The Sulova method for XET activity is based in the ability of long xyloglucans (XGs) to bind iodine: the transglycosylation activity causes a reduction in size of XGs that loses the ability to bind the dye. Thus, the XET activity causes the reduction in molecular weight of XGs by transglycosylation of portions of the XG donor to low relative molecular mass (low-Mr) oligosaccharide acceptors whereby no net formation of reducing ends takes place. Thus, the XET activity is assayed by following changes in absorbance at 620 nm); Fragaria chiloensis [Morales-Quintana 2020]
- xyloglucan nonasaccharide + xyloglucan -> ? (acceptor: nonasaccharide XLLGol, donor: tamarind xyloglucan); Populus tremula x Populus tremuloides [Kallas 2005]
- xyloglucan nonasaccharide + xyloglucan -> ? (nonasaccharide XLLG, a 2-chloro-4-nitrophenyl-nonasaccharide is no substrate, tamarind xyloglucan); Populus tremula x Populus tremuloides [Johansson 2004]

Enzyme: EC 2.4.1.207: xyloglucan:xyloglucosyl transferase.

References:
[Fry 1992] Fry, S.C.; Smith, R.C.; Renwick, K.F.; Martin, D.J.; Hodge, S.K.; Matthews, K.J. Xyloglucan endotransglycosylase, a new wall-loosening enzyme activity from plants (1992), Biochem. J., 282, 821-828.
[Nishitani 1992] Nishitani, K.; Tominaga, R. Endo-xyloglucan transferase, a novel class of glycosyltransferase that catalyzes transfer of a segment of xyloglucan molecule to another xyloglucan molecule (1992), J. Biol. Chem., 267, 21058-21064.
[Lorences 1993] Lorences, E.P.; Fry, S.C. Xyloglucan oligosaccharides with at least two alpha-D-xylose residues act as acceptor substrates for xyloglucan endotransglycosylase and promote the depolymerisation of xyloglucan (1993), Physiol. Plant., 88, 105-112.
[Fry 1997] Fry, S.C. Novel "dot-blot" assays for glycosyltransferases and glycosylhydrolases: Optimization for xyloglucan endotransglycosylase (XET) activity (1997), Plant J., 11, 1141-1150.
[Schröder 1998] Schröder, R.; Atkinson, R.G.; Langenkämper, G.; Redgwell, R.J. Biochemical and molecular characterisation of xyloglucan endotransglycosylase from ripe kiwifruit (1998), Planta, 204, 242-251.
[Purugganan 1997] Purugganan, M.M.; Braam, J.; Fry, S.C. The Arabidopsis TCH4 xyloglucan endotransglycosylase. Substrate specificity, pH optimum, and cold tolerance (1997), Plant Physiol., 115, 181-190.
[Rose 1996] Rose, J.K.C.; Brummell, D.A.; Bennett, A.B. Two divergent xyloglucan endotransglycosylases exhibit mutually exclusive patterns of expression in nasturtium (1996), Plant Physiol., 110, 493-499.
[Potter 1993] Potter, I.; Fry, S.C. Xyloglucan endotransglycosylase activity in pea internodes. Effects of applied gibberellic acid (1993), Plant Physiol., 103, 235-241.
[Sulova 1995] Sulova, Z.; Lednicka, M.; Farkas, V. A colorimetric assay for xyloglucan-endotransglycosylase from germinating seeds (1995), Anal. Biochem., 229, 80-85.
[Fanutti 1996] Fanutti, C.; Gidley, M.J.; Reid, J.S.G Substrate subsite recognition of the xyloglucan endo-transglycosylase or xyloglucan-specific endo-(1-->4)-beta-D-glucanase from the cotyledons of germinated nasturtium (Tropaeolum majus L.) seeds (1996), Planta, 200, 221-228.
[Takeda 1996] Takeda, T.; Mitsuishi, Y.; Sakai, F.; Hayashi, T. Xyloglucan endotransglycosylation in suspension-cultured poplar cells (1996), Biosci. Biotechnol. Biochem., 60, 1950-1955.
[Steele 2000] Steele, N.M.; Fry, S.C. Differences in catalytic properties between native isoenzymes of xyloglucan endotransglycosylase (XET) (2000), Phytochemistry, 54, 667-680.
[Sulova 2001] Sulova, Z.; Baran, R.; Farkas, V. Release of complexed xyloglucan endotransglycosylase (XET) from plant cell walls by a transglycosylation reaction with xyloglucan-derived oligosaccharides (2001), Plant Physiol. Biochem., 39, 927-932.
[Steele 1999] Steele, N.M.; Fry, S.C. Purification of xyloglucan endotransglycosylases (XETs): A generally applicable and simple method based on reversible formation of an enzyme-substrate complex (1999), Biochem. J., 340, 207-211.
[Steele 2001] Steele, N.M.; Sulova, Z.; Campbell, P.; Braam, J.; Farkas, V.; Fry, S.C. Ten isoenzymes of xyloglucan endotransglycosylase from plant cell walls select and cleave the donor substrate stochastically (2001), Biochem. J., 355, 671-679.
[Herbers 2001] Herbers, K.; Lorences, E.P.; Barrachina, C.; Sonnewald, U. Functional characterisation of Nicotiana tabacum xyloglucan endotransglycosylase (NtXET-1): Generation of transgenic tobacco plants and changes in cell wall xyloglucan (2001), Planta, 212, 279-287.
[Campbell 1999] Campbell, P.; Braam, J. In vitro activities of four xyloglucan endotransglycosylases from Arabidopsis (1999), Plant J., 18, 371-382.
[Rose 2002] Rose, J.K.C.; Braam, J.; Fry, S.C.; Nishitani, K. The XTH family of enzymes involved in xyloglucan endotransglucosylation and endohydrolysis: Current perspectives and a new unifying nomenclature (2002), Plant Cell Physiol., 43, 1421-1435.
[Kallas 2005] Kallas, A.M.; Piens, K.; Denman, S.E.; Henriksson, H.; Faldt, J.; Johansson, P.; Brumer, H.; Teeri, T.T. Enzymatic properties of native and deglycosylated hybrid aspen (Populus tremulaxtremuloides) xyloglucan endotransglycosylase 16A expressed in Pichia pastoris (2005), Biochem. J., 390, 105-113.
[Johansson 2004] Johansson, P.; Brumer, H.3rd.; Baumann, M.J.; Kallas, A.M.; Henriksson, H.; Denman, S.E.; Teeri, T.T.; Jones, T.A. Crystal structures of a poplar xyloglucan endotransglycosylase reveal details of transglycosylation acceptor binding (2004), Plant Cell, 16, 874-886.
[Sulova 2003b] Sulova, Z.; Baran, R.; Farkas, V. Divergent modes of action on xyloglucan of two isoenzymes of xyloglucan endo-transglycosylase from Tropaeolum majus (2003), Plant Physiol. Biochem., 41, 431-437.
[Saura-Valls 2006] Saura-Valls, M.; Faure, R.; Ragas, S.; Piens, K.; Brumer, H.; Teeri, T.T.; Cottaz, S.; Driguez, H.; Planas, A. Kinetic analysis using low-molecular mass xyloglucan oligosaccharides defines the catalytic mechanism of a Populus xyloglucan endotransglycosylase (2006), Biochem. J., 395, 99-106.
[Gustavsson 2005] Gustavsson, M.T.; Persson, P.V.; Iversen, T.; Martinelle, M.; Hult, K.; Teeri, T.T.; Brumer, H. Modification of cellulose fiber surfaces by use of a lipase and a xyloglucan endotransglycosylase (2005), Biomacromolecules, 6, 196-203.
[Hrmova 2007] Hrmova, M.; Farkas, V.; Lahnstein, J.; Fincher, G.B. A Barley xyloglucan xyloglucosyl transferase covalently links xyloglucan, cellulosic substrates, and (1,3;1,4)-beta-D-glucans (2007), J. Biol. Chem., 282, 12951-12962.
[Liu 2007] Liu, Y.B.; Lu, S.M.; Zhang, J.F.; Liu, S.; Lu, Y.T. A xyloglucan endotransglucosylase/hydrolase involves in growth of primary root and alters the deposition of cellulose in Arabidopsis (2007), Planta, 226, 1547-1560.
[Saura-Valls 2008] Saura-Valls, M.; Faure, R.; Brumer, H.; Teeri, T.T.; Cottaz, S.; Driguez, H.; Planas, A. Active-site mapping of a Populus xyloglucan endo-transglycosylase with a library of xylogluco-oligosaccharides (2008), J. Biol. Chem., 283, 21853-21863.
[Piens 2008] Piens, K.; Faure, R.; Sundqvist, G.; Baumann, M.J.; Saura-Valls, M.; Teeri, T.T.; Cottaz, S.; Planas, A.; Driguez, H.; Brumer, H. Mechanism-based labeling defines the free energy change for formation of the covalent glycosyl-enzyme intermediate in a xyloglucan endo-transglycosylase (2008), J. Biol. Chem., 283, 21864-21872.
[Vaaje-Kolstad 2010a] Vaaje-Kolstad, G.; Farkas, V.; Fincher, G.B.; Hrmova, M. Barley xyloglucan xyloglucosyl transferases bind xyloglucan-derived oligosaccharides in their acceptor-binding regions in multiple conformational states (2010), Arch. Biochem. Biophys., 496, 61-68.
[Hrmova 2009] Hrmova, M.; Farkas, V.; Harvey, A.J.; Lahnstein, J.; Wischmann, B.; Kaewthai, N.; Ezcurra, I.; Teeri, T.T.; Fincher, G.B. Substrate specificity and catalytic mechanism of a xyloglucan xyloglucosyl transferase HvXET6 from barley (Hordeum vulgare L.) (2009), FEBS J., 276, 437-456.
[Atkinson 2009] Atkinson, R.; Johnston, S.; Yauk, Y.; Sharma, N.; Schroeder, R. Analysis of xyloglucan endotransglucosylase/hydrolase (XTH) gene families in kiwifruit and apple (2009), Postharvest Biol. Technol., 51, 149-157.
[Shi 2015a] Shi, Y.Z.; Zhu, X.F.; Miller, J.G.; Gregson, T.; Zheng, S.J.; Fry, S.C. Distinct catalytic capacities of two aluminium-repressed Arabidopsis thaliana xyloglucan endotransglucosylase/hydrolases, XTH15 and XTH31, heterologously produced in Pichia (2015), Phytochemistry, 112, 160-169.
[Valenzuela 2014] Valenzuela, C.; Ramos, P.; Carrasco, C.; Moya-Leon, M.; Herrera, R. Cloning and characterization of a xyloglucan endo-transglycosylase/hydrolase gene expressed in response to inclination in radiata pine seedlings (2014), Tree Genet. Genomes, 10, 1305-1315.
[Shi 2015b] Shi, Y.; Zhu, X.; Miller, J.; Gregson, T.; Zheng, S.; Fry, S. Distinct catalytic capacities of two aluminium-repressed Arabidopsis thaliana xyloglucan endotransglucosylase/hydrolases, XTH15 and XTH31, heterologously produced in Pichia (2015), Phytochemistry, 112, 160-169 .
[Han 2015b] Han, Y.; Zhu, Q.; Zhang, Z.; Meng, K.; Hou, Y.; Ban, Q.; Suo, J.; Rao, J. Analysis of xyloglucan endotransglycosylase/hydrolase (XTH) genes and diverse roles of isoenzymes during persimmon fruit development and postharvest softening (2015), PLoS ONE, 10, e0123668 .
[Morales-Quintana 2020] Morales-Quintana, L.; Beltran, D.; Mendez-Yanez, A.; Valenzuela-Riffo, F.; Herrera, R.; Moya-Leon, M.A. Characterization of FcXTH2, a novel xyloglucan endotransglycosylase/hydrolase enzyme of chilean strawberry with hydrolase activity (2020), Int. J. Mol. Sci., 21, 3380 .
[Witasari 2019] Witasari, L.D.; Huang, F.C.; Hoffmann, T.; Rozhon, W.; Fry, S.C.; Schwab, W. Higher expression of the strawberry xyloglucan endotransglucosylase/hydrolase genes FvXTH9 and FvXTH6 accelerates fruit ripening (2019), Plant J., 100, 1237-1253 .
[Morales-Quintana 2019] Morales-Quintana, L.; Carrasco-Orellana, C.; Beltran, D.; Moya-Leon, M.A.; Herrera, R. Molecular insights of a xyloglucan endo-transglycosylase/hydrolase of radiata pine (PrXTH1) expressed in response to inclination kinetics and computational study (2019), Plant Physiol. Biochem., 136, 155-161 .